Tyrosine metabolism - Homo sapiens (human)
KEGG pathway hsa00350
Organism: Homo sapiens (human) (Eukaryotes > Animals > Mammals > Primates)
Class: Metabolism > Amino acid metabolism

Tyrosine degradation, tyrosine => homogentisate (module M00044, complete in this genome):
Step 1: L-Tyrosine => 3-(4-Hydroxyphenyl)pyruvate. L-Tyrosine + 2-Oxoglutarate <=> 3-(4-Hydroxyphenyl)pyruvate + L-Glutamate (R00734, EC 2.6.1.1, 2.6.1.5). Catalysed by tyrosine aminotransferase: TAT (6898); aspartate aminotransferase, cytoplasmic: GOT1L1 (137362), GOT1 (2805); aspartate aminotransferase, mitochondrial: GOT2 (2806). Alternatively: L-Tyrosine + H2O + Oxygen <=> 3-(4-Hydroxyphenyl)pyruvate + Ammonia + Hydrogen peroxide (R00729, EC 1.4.3.2). Catalysed by L-amino-acid oxidase: IL4I1 (259307).
Step 2: 3-(4-Hydroxyphenyl)pyruvate => Homogentisate. 3-(4-Hydroxyphenyl)pyruvate + Oxygen <=> Homogentisate + CO2 (R02521, EC 1.13.11.27). Catalysed by 4-hydroxyphenylpyruvate dioxygenase: HPD (3242).
Step 3: Homogentisate => 4-Maleylacetoacetate. Homogentisate + Oxygen <=> 4-Maleylacetoacetate (R02519, EC 1.13.11.5). Catalysed by homogentisate 1,2-dioxygenase: HGD (3081).
Step 4: 4-Maleylacetoacetate <=> 4-Fumarylacetoacetate (R03181, EC 5.2.1.2). Catalysed by maleylacetoacetate isomerase: GSTZ1 (2954).
Step 5: 4-Fumarylacetoacetate => Acetoacetate + Fumarate. Acetoacetate + Fumarate <=> 4-Fumarylacetoacetate + H2O (R01364, EC 3.7.1.2). Catalysed by fumarylacetoacetase: FAH (2184).

Catecholamine biosynthesis, tyrosine => dopamine => noradrenaline => adrenaline (module M00042, complete in this genome):
Step 1: L-Tyrosine => 3,4-Dihydroxy-L-phenylalanine. L-Tyrosine + Oxygen <=> 3,4-Dihydroxy-L-phenylalanine + H2O (R00731, EC 1.14.18.1). Catalysed by tyrosinase: TYR (7299). Alternatively: Tetrahydrobiopterin + L-Tyrosine + Oxygen <=> 3,4-Dihydroxy-L-phenylalanine + Dihydrobiopterin + H2O (R01815, EC 1.14.16.2). Catalysed by tyrosine 3-monooxygenase: TH (7054).
Step 2: 3,4-Dihydroxy-L-phenylalanine => Dopamine. 3,4-Dihydroxy-L-phenylalanine <=> Dopamine + CO2 (R02080, EC 4.1.1.28). Catalysed by aromatic-L-amino-acid/L-tryptophan decarboxylase: DDC (1644).
Step 3: Dopamine => L-Noradrenaline. Dopamine + 2 Ascorbate + Oxygen <=> L-Noradrenaline + 2 Monodehydroascorbate + H2O (R02535, EC 1.14.17.1). Catalysed by dopamine beta-monooxygenase: DBH (1621).
Step 4: L-Noradrenaline => L-Adrenaline. S-Adenosyl-L-methionine + L-Noradrenaline <=> S-Adenosyl-L-homocysteine + L-Adrenaline (R02533, EC 2.1.1.28). Catalysed by phenylethanolamine N-methyltransferase: PNMT (5409).

Thyroid hormone biosynthesis, tyrosine => triiodothyronine/thyroxine (module M00043, complete in this genome):
Step 1: L-Tyrosine => 3-Iodo-L-tyrosine. Hydroiodic acid + 3-Iodo-L-tyrosine <=> Iodine + L-Tyrosine (R03539, EC 1.11.1.8). Catalysed by thyroid peroxidase: TPO (7173).
Step 2: 3-Iodo-L-tyrosine => 3,5-Diiodo-L-tyrosine. Hydroiodic acid + 3,5-Diiodo-L-tyrosine <=> 3-Iodo-L-tyrosine + Iodine (R03973, EC 1.11.1.8). Catalysed by thyroid peroxidase: TPO.
Step 3: 3,5-Diiodo-L-tyrosine => Triiodothyronine. 3-Iodo-L-tyrosine + 3,5-Diiodo-L-tyrosine + Hydrogen peroxide <=> Triiodothyronine + Dehydroalanine + 2 H2O (R03953, EC 1.11.1.8). Catalysed by thyroid peroxidase: TPO.
Step 4: From the product of step 2: 3,5-Diiodo-L-tyrosine => Thyroxine. 2 3,5-Diiodo-L-tyrosine + Hydrogen peroxide <=> Thyroxine + Dehydroalanine + 2 H2O (R03208, EC 1.11.1.8). Catalysed by thyroid peroxidase: TPO.

Further reactions:
* 3,4-Dihydroxyphenylacetaldehyde => 3,4-Dihydroxyphenylacetate. 3,4-Dihydroxyphenylacetaldehyde + NAD+ + H2O <=> 3,4-Dihydroxyphenylacetate + NADH + H+ (R03300, EC 1.2.1.5). Catalysed by aldehyde dehydrogenase (NAD(P)+): ALDH3A1 (218), ALDH3B1 (221), ALDH3B2 (222).
* 3,4-Dihydroxyphenylacetate => Homovanillate. S-Adenosyl-L-methionine + 3,4-Dihydroxyphenylacetate <=> S-Adenosyl-L-homocysteine + Homovanillate (R03304, EC 2.1.1.6). Catalysed by catechol O-methyltransferase: TOMT (120356740), COMT (1312), LRTOMT (220074).
* 3,4-Dihydroxyphenylacetaldehyde => 3,4-Dihydroxyphenylacetate. 3,4-Dihydroxyphenylacetaldehyde + NADP+ + H2O <=> 3,4-Dihydroxyphenylacetate + NADPH + H+ (R03302, EC 1.2.1.5). Catalysed by aldehyde dehydrogenase (NAD(P)+): ALDH3A1, ALDH3B1, ALDH3B2.
* L-Dopachrome <=> 5,6-Dihydroxyindole-2-carboxylate (R03673, EC 5.3.3.12). Catalysed by dopachrome tautomerase: DCT (1638).
* 5,6-Dihydroxyindole-2-carboxylate => 5,6-Indolequinone-2-carboxylic acid. 2 5,6-Dihydroxyindole-2-carboxylate + Oxygen <=> 2 5,6-Indolequinone-2-carboxylic acid + 2 H2O (R08965, EC 1.14.18.-). Catalysed by tyrosinase-related protein 1: TYRP1 (7306).
* 5,6-Dihydroxyindole => Indole-5,6-quinone. 2 5,6-Dihydroxyindole + Oxygen <=> 2 Indole-5,6-quinone + 2 H2O (R04884, EC 1.14.18.1). Catalysed by tyrosinase: TYR.
* L-Tyrosine => Tyramine. L-Tyrosine <=> Tyramine + CO2 (R00736, EC 4.1.1.28). Catalysed by aromatic-L-amino-acid/L-tryptophan decarboxylase: DDC.
* Tyramine => 4-Hydroxyphenylacetaldehyde. Tyramine + H2O + Oxygen <=> 4-Hydroxyphenylacetaldehyde + Ammonia + Hydrogen peroxide (R02382, EC 1.4.3.21, 1.4.3.4). Catalysed by monoamine oxidase: MAOA (4128), MAOB (4129); primary-amine oxidase: AOC2 (314), AOC3 (8639).
* 4-Hydroxyphenylacetaldehyde <=> 4-Hydroxyphenylacetate. 4-Hydroxyphenylacetaldehyde + NAD+ + H2O <=> 4-Hydroxyphenylacetate + NADH + H+ (R02695, EC 1.2.1.5). Catalysed by aldehyde dehydrogenase (NAD(P)+): ALDH3A1, ALDH3B1, ALDH3B2.
* 3-Fumarylpyruvate => Pyruvate + Fumarate. 3-Fumarylpyruvate + H2O <=> Fumarate + Pyruvate (R01085, EC 3.7.1.5). Catalysed by acylpyruvate hydrolase: FAHD1 (81889).
* Gentisate aldehyde => 2,5-Dihydroxybenzoate. 2,5-Dihydroxybenzoate + Hydrogen peroxide <=> Gentisate aldehyde + Oxygen + H2O (R02657, EC 1.2.3.1). Catalysed by aldehyde oxidase: AOX1 (316).
* 4-Hydroxyphenylacetaldehyde <=> 4-Hydroxyphenylacetate. 4-Hydroxyphenylacetaldehyde + NADP+ + H2O <=> 4-Hydroxyphenylacetate + NADPH + H+ (R02697, EC 1.2.1.5). Catalysed by aldehyde dehydrogenase (NAD(P)+): ALDH3A1, ALDH3B1, ALDH3B2.
* L-Tyrosine => Dopaquinone. 3,4-Dihydroxy-L-phenylalanine + L-Tyrosine + Oxygen <=> Dopaquinone + 3,4-Dihydroxy-L-phenylalanine + H2O (R02078, EC 1.14.18.1). Catalysed by tyrosinase: TYR.
* 3-(4-Hydroxyphenyl)pyruvate <=> 2-Hydroxy-3-(4-hydroxyphenyl)propenoate (R03342, EC 5.3.2.1). Catalysed by phenylpyruvate tautomerase: MIF (4282).
* Dopamine => 3,4-Dihydroxyphenylacetaldehyde. Dopamine + H2O + Oxygen <=> 3,4-Dihydroxyphenylacetaldehyde + Ammonia + Hydrogen peroxide (R04300, EC 1.4.3.21, 1.4.3.4). Catalysed by monoamine oxidase: MAOA, MAOB; primary-amine oxidase: AOC2, AOC3.
* Dopamine => 3-Methoxytyramine. S-Adenosyl-L-methionine + Dopamine <=> S-Adenosyl-L-homocysteine + 3-Methoxytyramine (R04301, EC 2.1.1.6). Catalysed by catechol O-methyltransferase: TOMT, COMT, LRTOMT.
* 3-Methoxytyramine => 3-Methoxy-4-hydroxyphenylacetaldehyde. 3-Methoxytyramine + H2O + Oxygen <=> 3-Methoxy-4-hydroxyphenylacetaldehyde + Hydrogen peroxide + Ammonia (R04890, EC 1.4.3.4). Catalysed by monoamine oxidase: MAOA, MAOB.
* 3-Methoxy-4-hydroxyphenylacetaldehyde => Homovanillate. 3-Methoxy-4-hydroxyphenylacetaldehyde + NAD+ + H2O <=> Homovanillate + NADH + H+ (R04888, EC 1.2.1.5). Catalysed by aldehyde dehydrogenase (NAD(P)+): ALDH3A1, ALDH3B1, ALDH3B2.
* 3-Methoxy-4-hydroxyphenylacetaldehyde => Homovanillate. 3-Methoxy-4-hydroxyphenylacetaldehyde + NADP+ + H2O <=> Homovanillate + NADPH + H+ (R04889, EC 1.2.1.5). Catalysed by aldehyde dehydrogenase (NAD(P)+): ALDH3A1, ALDH3B1, ALDH3B2.
* L-Noradrenaline => 3,4-Dihydroxymandelaldehyde. L-Noradrenaline + H2O + Oxygen <=> 3,4-Dihydroxymandelaldehyde + Ammonia + Hydrogen peroxide (R02532, EC 1.4.3.4). Catalysed by monoamine oxidase: MAOA, MAOB.
* 3,4-Dihydroxymandelaldehyde <=> 3,4-Dihydroxymandelate. 3,4-Dihydroxymandelaldehyde + NAD+ + H2O <=> 3,4-Dihydroxymandelate + NADH + H+ (R04882, EC 1.2.1.5). Catalysed by aldehyde dehydrogenase (NAD(P)+): ALDH3A1, ALDH3B1, ALDH3B2.
* 3,4-Dihydroxymandelate <=> 3-Methoxy-4-hydroxymandelate. S-Adenosyl-L-methionine + 3,4-Dihydroxymandelate <=> S-Adenosyl-L-homocysteine + 3-Methoxy-4-hydroxymandelate (R04887, EC 2.1.1.6). Catalysed by catechol O-methyltransferase: TOMT, COMT, LRTOMT.
* 3,4-Dihydroxymandelaldehyde <=> 3,4-Dihydroxymandelate. 3,4-Dihydroxymandelaldehyde + NADP+ + H2O <=> 3,4-Dihydroxymandelate + NADPH + H+ (R04883, EC 1.2.1.5). Catalysed by aldehyde dehydrogenase (NAD(P)+): ALDH3A1, ALDH3B1, ALDH3B2.
* L-Noradrenaline => L-Normetanephrine. S-Adenosyl-L-methionine + L-Noradrenaline <=> S-Adenosyl-L-homocysteine + L-Normetanephrine (R02534, EC 2.1.1.6). Catalysed by catechol O-methyltransferase: TOMT, COMT, LRTOMT.
* L-Normetanephrine => 3-Methoxy-4-hydroxyphenylglycolaldehyde. L-Normetanephrine + H2O + Oxygen <=> 3-Methoxy-4-hydroxyphenylglycolaldehyde + Ammonia + Hydrogen peroxide (R04893, EC 1.4.3.4). Catalysed by monoamine oxidase: MAOA, MAOB.
* 3-Methoxy-4-hydroxyphenylglycolaldehyde => 3-Methoxy-4-hydroxymandelate. 3-Methoxy-4-hydroxyphenylglycolaldehyde + NAD+ + H2O <=> 3-Methoxy-4-hydroxymandelate + NADH + H+ (R04891, EC 1.2.1.5). Catalysed by aldehyde dehydrogenase (NAD(P)+): ALDH3A1, ALDH3B1, ALDH3B2.
* 3-Methoxy-4-hydroxyphenylglycolaldehyde => 3-Methoxy-4-hydroxymandelate. 3-Methoxy-4-hydroxyphenylglycolaldehyde + NADP+ + H2O <=> 3-Methoxy-4-hydroxymandelate + NADPH + H+ (R04892, EC 1.2.1.5). Catalysed by aldehyde dehydrogenase (NAD(P)+): ALDH3A1, ALDH3B1, ALDH3B2.
* L-Adrenaline => 3,4-Dihydroxymandelaldehyde. L-Adrenaline + H2O + Oxygen <=> 3,4-Dihydroxymandelaldehyde + Methylamine + Hydrogen peroxide (R02919, EC 1.4.3.4). Catalysed by monoamine oxidase: MAOA, MAOB.
* L-Adrenaline => L-Metanephrine. S-Adenosyl-L-methionine + L-Adrenaline <=> S-Adenosyl-L-homocysteine + L-Metanephrine (R02920, EC 2.1.1.6). Catalysed by catechol O-methyltransferase: TOMT, COMT, LRTOMT.
* L-Metanephrine => 3-Methoxy-4-hydroxyphenylglycolaldehyde. L-Metanephrine + H2O + Oxygen <=> 3-Methoxy-4-hydroxyphenylglycolaldehyde + Hydrogen peroxide + Methylamine (R04894, EC 1.4.3.4). Catalysed by monoamine oxidase: MAOA, MAOB.
* 3,4-Dihydroxyphenylethyleneglycol <=> 3,4-Dihydroxymandelaldehyde. 3,4-Dihydroxyphenylethyleneglycol + NAD+ <=> 3,4-Dihydroxymandelaldehyde + NADH + H+ (R04880, EC 1.1.1.1). Catalysed by S-(hydroxymethyl)glutathione dehydrogenase / alcohol dehydrogenase: ADH5 (128); alcohol dehydrogenase 1/7: ADH1A (124), ADH1B (125), ADH1C (126), ADH7 (131); alcohol dehydrogenase 6: ADH6 (130); alcohol dehydrogenase 4: ADH4 (127).
* 3,4-Dihydroxyphenylethyleneglycol => 3-Methoxy-4-hydroxyphenylethyleneglycol. S-Adenosyl-L-methionine + 3,4-Dihydroxyphenylethyleneglycol <=> S-Adenosyl-L-homocysteine + 3-Methoxy-4-hydroxyphenylethyleneglycol (R04881, EC 2.1.1.6). Catalysed by catechol O-methyltransferase: TOMT, COMT, LRTOMT.

Compounds on the reference map, across all species:
Pyruvate; Succinate; L-Tyrosine; Fumarate; Phenol; Acetoacetate; Succinate semialdehyde; 3,4-Dihydroxy-L-phenylalanine; Tyramine; Hydroquinone; Homogentisate; L-Noradrenaline; 2,5-Dihydroxybenzoate; 4-Hydroxyphenylacetate; L-Adrenaline; 4-Coumarate; Dopaquinone; 4-Maleylacetoacetate; 3,5-Diiodo-L-tyrosine; 4-Fumarylacetoacetate; 3,4-Dihydroxyphenylacetate; 3-(4-Hydroxyphenyl)pyruvate; Maleic acid; L-Dopachrome; Thyroxine; Rosmarinate; Maleylpyruvate; N-Methyltyramine; Triiodothyronine; 3-Fumarylpyruvate; 3-Iodo-L-tyrosine; 2-Oxohept-3-enedioate; 4-Chlorophenylacetate; Dopamine; 4-Hydroxyphenylacetaldehyde; (R)-3-(4-Hydroxyphenyl)lactate; 3,4-Dihydroxyphenylacetaldehyde; 3-(3,4-Dihydroxyphenyl)pyruvate; 5-Carboxy-2-oxohept-3-enedioate; 5,6-Dihydroxyindole-2-carboxylate; 5-Carboxymethyl-2-hydroxymuconate; 3-Amino-3-(4-hydroxyphenyl)propanoate; 2-Hydroxy-5-carboxymethylmuconate semialdehyde; 4-(L-Alanin-3-yl)-2-hydroxy-cis,cis-muconate 6-semialdehyde; 5-(L-Alanin-3-yl)-2-hydroxy-cis,cis-muconate 6-semialdehyde; 4-Hydroxyphenylacetyl-CoA; 2-Hydroxy-3-(4-hydroxyphenyl)propenoate; 3,4-Dihydroxyphenylethyleneglycol; 3,4-Dihydroxymandelaldehyde; 5,6-Dihydroxyindole; Indole-5,6-quinone; 3,4-Dihydroxymandelate; 3-Methoxy-4-hydroxyphenylacetaldehyde; Homovanillate; 3-Methoxy-4-hydroxyphenylglycolaldehyde; 3-Methoxy-4-hydroxymandelate; Gentisate aldehyde; 3-Methoxytyramine; L-Metanephrine; L-Normetanephrine; 3-Hydroxyphenylacetate; 3-Methoxy-4-hydroxyphenylethyleneglycol; 4-Hydroxyphenylacetylglutamic acid; p-Hydroxyphenylacetylglycine; 2-Hydroxyhepta-2,4-dienedioate; 2-Carboxy-2,3-dihydro-5,6-dihydroxyindole; 4-Hydroxyphenylethanol; Salidroside; Stizolobate; Stizolobinate; Hordenine; 2,4-Dihydroxyhept-2-enedioate; 3,4-Dihydroxyphenylpropanoate; Cysteinyldopa; Phaeomelanin; Eumelanin; 5,6-Indolequinone-2-carboxylic acid; (R)-3-(3,4-Dihydroxyphenyl)lactate; Atromentin

Modules complete in this genome:
* Thyroid hormone biosynthesis, tyrosine => triiodothyronine/thyroxine (M00043)
* Catecholamine biosynthesis, tyrosine => dopamine => noradrenaline => adrenaline (M00042)
* Tyrosine degradation, tyrosine => homogentisate (M00044)

Network elements:
* Tyrosine degradation (N00708): Tyr -- TAT >> HPD >> HGD >> GSTZ1 >> FAH -> Fumarate+Acetoacetate
* Iodide organification/coupling reactions (N00803): TG+(Iodide+Tyr) -- TPO -> TG+(MIT,DIT) -- TPO -> TG+(T3,T4)
* Dopamine metabolism (N01530): Tyr+BH4 -- TH -> L-Dopa -- DDC -> Dopamine -- MAO -> DOPAL
* Adrenaline metabolism (N01550): Dopamine -- DBH -> Noradrenaline -- PNMT -> Adrenaline -- MAO -> DOPEGAL
* Eumelanin biosynthesis (N01552): Tyr -- TYR -> Dopaquinone -- DCT >> TYRP1 -> Eumelanin
* Dopamine metabolism in astrocyte (N01918): Dopamine -- (COMT,LRTOMT) >> MAO >> ADH -> HVA
* Dopamine/Adrenaline metabolism in presynaptic neuron (N01919): Dopamine -- DBH -> Noradrenaline -- PNMT -> Adrenaline -- COMT >> MAO -> MHPG

Drugs:
* Phloroglucinol (JAN); Phenelzine sulfate (USP); Metyrosine (USP); Tranylcypromine sulfate (USP); Flopropione (JP18/INN); Safrazine hydrochloride (JAN); Toloxatone (INN); Brofaromine (INN); Moclobemide (USAN/INN); Befloxatone (INN); Iproniazid (INN); Isocarboxazid (INN); Clorgiline (INN); Caroxazone (USAN/INN); Nitisinone (JAN/USAN/INN); Nialamide (INN); Iproclozide (INN); Iproniazid phosphate; Phenelzine (BAN); Polyphloroglucinol phosphate; Pirlindole (INN); Pirlindole hydrochloride; Tranylcypromine (INN); Eladocagene exuparvovec (USAN/INN)

Related pathways:
* Citrate cycle (TCA cycle); Phenylalanine metabolism; Phenylalanine, tyrosine and tryptophan biosynthesis; Pyruvate metabolism; Butanoate metabolism

References:
* Prieto MA et al. Molecular characterization of the 4-hydroxyphenylacetate catabolic pathway of Escherichia coli W: engineering a mobile aromatic degradative cluster. J Bacteriol 178:111-20 (1996) PMID:8550403
* Sparnins VL and Dagley S. Alternative routes of aromatic catabolism in Pseudomonas acidovorans and Pseudomonas putida: gallic acid as a substrate and inhibitor of dioxygenases. J Bacteriol 124:1374-81 (1975) PMID:1194238
* Ito S and Wakamatsu K. Chemistry of mixed melanogenesis--pivotal roles of dopaquinone. Photochem Photobiol 84:582-92 (2008) doi:10.1111/j.1751-1097.2007.00238.x
* Olivares C et al. The 5,6-dihydroxyindole-2-carboxylic acid (DHICA) oxidase activity of human tyrosinase. Biochem J 354:131-9 (2001) doi:10.1042/bj3540131
